Pirenzepine Action Pathway (SMP0000246, PW000324)

Organism: Homo sapiens
Category: Drug Action

Summary
Pirenzepine (also known as Gastrozepin) is a selective antagonist (antimuscarinic) that will inhibit the muscarinic acetylcholine receptor M3 inside the stomach. Binding of pirenzepine on the receptor will decrease the level of exertion of gastric acid secretion, and also it can reduce muscle spasms. Therefore, pirenzipine can be used for treating peptic ulcers, prevent motion sickness, vomiting and nausea.

Reactions
1. Transport: Chloride ion [Cytosol] => Chloride ion [Extracellular Space]; transporter: Chloride intracellular channel protein 2 (CLIC2)
2. Adenosine triphosphate [Cytoplasm] + Water [Cytoplasm] + Hydrogen Ion [Cytoplasm] + Potassium [Extracellular Space] => Adenosine diphosphate [Cytoplasm] + Phosphate [Cytoplasm] + Hydrogen Ion [Extracellular Space] + Potassium [Cytoplasm]; catalyst: H(+)/K(+) ATPase subunit (ATP4B, ATP4A) in Cell Membrane; EC 3.6.3.10
3. Carbon dioxide + Water => Hydrogen Ion + Hydrogen carbonate; catalyst: Carbonic anhydrase 1 (CA1); EC 4.2.1.1; in Cytoplasm
4. Transport: Hydrogen carbonate [Cytoplasm] => Hydrogen carbonate

Regulation
Inhibition (-): Drug inhibition of Muscarinic acetylcholine receptor M3; Muscarinic acetylcholine receptor M3 (CHRM3) [Cell Membrane]; Pirenzepine [Cell Membrane]
Activation (+): Histamine H2 receptor (HRH2) [Cell Membrane]; Histamine Activation of Histamine H2 Receptor; Histamine [Cell Membrane]
Activation (+): Gastrin Activation of Gastrin/cholecystokinin type B receptor; Gastrin/cholecystokinin type B receptor (CCKBR) [Cell Membrane]; Gastrin (GAST) [Cell Membrane]
Activation (+): H(+)/K(+) ATPase subunit (ATP4B, ATP4A); G-Protein Signaling Cascade; Gastrin/cholecystokinin type B receptor (CCKBR)
Inhibition (-): Somatostatin receptor type 4 (SSTR4); Somatostatin inhibition of Somatostatin receptor type 4; Somatostatin (SST)
Activation (+): Muscarinic acetylcholine receptor M3 (CHRM3); Acetylcholine; Acetylcholine activation of Muscarinic acetylcholine receptor M3

Linked pathways
Histamine Activation of Histamine H2 Receptor; Gastrin Activation of Gastrin/cholecystokinin type B receptor; Somatostatin inhibition of Somatostatin receptor type 4; Acetylcholine activation of Muscarinic acetylcholine receptor M3; G-Protein Signaling Cascade (SMP0000751) via H(+)/K(+) ATPase subunit, Muscarinic acetylcholine receptor M3, Histamine H2 receptor; Drug inhibition of Muscarinic acetylcholine receptor M3

Proteins
Potassium-transporting ATPase subunit beta (ATP4B, P51164); Potassium-transporting ATPase alpha chain 1 (ATP4A, P20648); Chloride intracellular channel protein 2 (CLIC2, O15247); Somatostatin receptor type 4 (SSTR4, P31391); Muscarinic acetylcholine receptor M3 (CHRM3, P20309); Gastrin (GAST, P01350); Histamine H2 receptor (HRH2, P25021); Gastrin/cholecystokinin type B receptor (CCKBR, P32239); Somatostatin (SST, P61278); Carbonic anhydrase 1 (CA1, P00915)

Metabolites
Acetylcholine; Adenosine diphosphate; Adenosine triphosphate; Carbon dioxide; Chloride ion; Histamine; Hydrogen Ion; Hydrogen carbonate; Phosphate; Pirenzepine; Potassium; Water

References
PMID 2570417, PMID 8097411, PMID 3443095, PMID 3272174, PMID 15014171, PMID 9339381, PMID 22814392, PMID 17945253, PMID 3104879, PMID 2121614, PMID 15489334, PMID 1656976, PMID 15057823, PMID 2160952, PMID 2176086